GCH1: innate immunity interactions
Curated in InnateDB. Organism: Homo sapiens.

- GCH1 interacts with CSNK2A1 (physical association). coimmunoprecipitation, astrocyte, brain, PMID 19294699; affinity chromatography technology, PMID 19294699
- GCH1 interacts with MAPK10 (physical association). coimmunoprecipitation, astrocyte, brain, PMID 19294699; affinity chromatography technology, PMID 19294699
- GCH1 interacts with MAPK12 (physical association). coimmunoprecipitation, astrocyte, brain, PMID 19294699; affinity chromatography technology, PMID 19294699
- GCH1 interacts with POLR2F (transcriptional regulation; GCH1 dna). chromatin immunoprecipitation assay, lymphocyte, Burkitt lymphoma cell line, PMID 23994473
- GCH1 interacts with YWHAZ (physical association). pull down, epithelial cell, embryonic kidney cell line, PMID 21988832; coimmunoprecipitation, epithelial cell, embryonic kidney cell line, PMID 21988832; affinity chromatography technology, PMID 21988832